MNXR196322: benzalacetone synthase

Reaction: malonyl-CoA + 4-coumaroyl-CoA + H(+) + H2O = 4-hydroxybenzalacetone + 2 CO2 + 2 CoA
Mass and charge balanced.
Compounds:
- malonyl-CoA (MNXM1106093; chebi:57384), C24H33N7O19P3S, charge -5, SMILES CC(C)(COP(=O)([O-])OP(=O)([O-])OC[C@H]1O[C@@H](N2C=NC3=C2N=CN=C3N)[C@H](O)[C@@H]1OP(=O)([O-])[O-])[C@@H](O)C(=O)NCCC(=O)NCCSC(=O)CC(=O)[O-]
- 4-coumaroyl-CoA (MNXM1363815; chebi:57355), C30H38N7O18P3S, charge -4, SMILES CC(C)(COP(=O)([O-])OP(=O)([O-])OC[C@H]1O[C@@H](N2C=NC3=C2N=CN=C3N)[C@H](O)[C@@H]1OP(=O)([O-])[O-])[C@@H](O)C(=O)NCCC(=O)NCCSC(=O)C=CC1=CC=C(O)C=C1
- H(+) (MNXM1; mnx:PROTON), H, charge 1, SMILES [H+]
- H2O (WATER; mnx:WATER), H2O, charge 0, SMILES [H]O[H]
- 4-hydroxybenzalacetone (MNXM1363454; chebi:68636), C10H10O2, charge 0, SMILES CC(=O)C=CC1=CC=C(O)C=C1
- CO2 (MNXM13; chebi:16526), CO2, charge 0, SMILES O=C=O
- CoA (MNXM727276; chebi:57287), C21H32N7O16P3S, charge -4, SMILES CC(C)(COP(=O)([O-])OP(=O)([O-])OC[C@H]1O[C@@H](N2C=NC3=C2N=CN=C3N)[C@H](O)[C@@H]1OP(=O)([O-])[O-])[C@@H](O)C(=O)NCCC(=O)NCCS
EC numbers: 2.3.1.212 (benzalacetone synthase)

The same reaction in each source database:
- Rhea 34483: 4-coumaroyl-CoA + malonyl-CoA + H2O + H(+) = 4-hydroxybenzalacetone + 2 CO2 + 2 CoA
